sodium arsenite (part 1 of 3)
Danio rerio, Comparative Toxicogenomics Database, MeSH C017947

Sodium arsenite results in increased expression of mRNA:
- aaas, aak1a, aarsd1, aatf, abcb6a, abcb7, abcb9, abcc3, abcc4, abcd3b, abcd4, abce1, abcf1, abcf3, abhd16a, abhd4, ablim1b, abraxas2, abt1, acaca, acad9, acat2, ace2, aco2, acot13, acot7, acp1, acp5b, acp6, acp7, acsl1b, acsl4a, acsl4b, actb1, actr10, actr1b, mapda, adam8a, adarb2, ADCY9, adgrg1, adi1, adipor1a, adprm, adrm1, afg2b, aga, agap2, agk, aglb, agmo, agtrap, ahctf1, ahcyl2b, ahrra, ahsa1b, aifm2, aifm4, aimp1a, aipl1, ak6, akr1a1b, aktip, alas1, aldh1l2, aldoaa, aldocb, alg2, alg3, alg5, alg6, alkbh4, alkbh7, amdhd2, amotl2b, anapc1, anapc13, anapc16, anapc2, anapc5, angptl2b, ankib1a, ankrd28b, ankrd37, ankrd50l, ankzf1, ano1a, ano10a, anpepb.1, anxa11a, anxa13l, anxa2a, ap1m2, ap2m1a, ap2s1, ap3b1a, ap3d1, ap3m2, ap3s2, ap4e1, ap5b1, ap5m1, apaf1, apip, aplnr2, apooa, apool, aprt, aqr, arf2b, arf4b, arf5, arfgap1, arfgef1, arhgdia, arhgef10, arih1l, arih2, arl2, arl6ip1, arl6ip5a, arl8bb, armc6, armh3, arpc1a, arpc3, arpc4l, arpc5a, arpin, arpp21, arrdc1a, asah1a, asah1b, ascc1, ascc2, ascl1b, asmt2, aspscr1, atad1a, atad1b, atf3, atf4a, atf5a, atg16l1, atg16l2, atg4b, atg7, atic, atl1, atl3 (PMID 29361514)
- atox1, atp10b, atp13a1, atp23, atp5if1a, atp5if1b, atp5mg, atp5mc1, atp5mc3a, atp5mk, atp5mf, atp6ap1a, atp6ap1b, atp6ap2, atp6v0a1a, atp6v0a2b, atp6v0b, atp6v0ca, atp6v0d1, atp6v0e1, atp6v1aa, atp6v1ab, atp6v1b2a, atp6v1c1a, atp6v1c1b, atp6v1d, atp6v1e1a, atp6v1e1b, atp6v1f, atp6v1g1, atp6v1h, atp7a, atp7b, atr, atraid, atxn1b, atxn2l, atxn7l2b, aurkaip1, aurkb, avil, avl9, b3gat3, b4galt1, babam2, bach1a, bach1b, bag1, bag6, bahd1, batf3, baxa, bbc3, bbln, bcap29, bcap31, bcar1, bcl3, bcs1l, birc5a, blmh, bloc1s1, bloc1s2, bloc1s4, bloc1s6, bmb, bms1, bnip1b, bola3, bop1, borcs8, brat1, brf1a, bri3, brk1, bsdc1, btbd10b, btbd9, btf3l4, btr02, btr04, bub1, bub1ba, bub3, bud31, brix1, bzw1a, c1galt1c1, c1qbp, c3a.4, caap1, cables2a, cacna1da, cacng2a, cacybp, calm1a, calr3b, camk4, camsap1a, cant1b, capza1b, capzb, cars1, casp3a, casp3b, casp7, casp8, casp9, cavin1a, cbr1l, zng1a, cbx7a, cc2d1a, cc2d1b, vma22, ccdc124, ccdc167, ccdc22, ccdc25, ccdc47, ccdc51, ccdc87, ccdc93, ccdc97, ccl34a.4, ccng1, ccnk, ccser2a, cct2, cct3, cct4, cct5, cct6a, cct7, cct8, ccz1, cd151l, cd40, cd63, cd83, cdc123, cdc23, cdc37, cdk1, cdk16, cdk2ap2, cdk5rap3, cdk7, cdkal1, cdkn1a (PMID 29361514)
- cdkn2, cdv3, cenpe, cenpv, cenpw, cenpx, cep112, cep152, cep192, cep43, cep44, cep72, cep76, cfap20, cfap251, cfap298, cfap36, cfi, cfl1, cfl2, chadlb, chaf1a, chchd1, chchd10, chchd2, chchd3b, chchd4a, chchd6a, chchd6b, chd5, chek1, cherp, chia.6, chm, chmp1b, chmp2a, chmp3, chmp4ba, chmp4bb, chmp5b, chmp6b, chmp7, chn2, chordc1a, ciao2a, ciapin1, cinp, cisd1, clcn7, cldnk, clgn, clic1, cln5, cln6a, cln8, clpp, clptm1, clta, cltcb, clu, cmbl, cmpk1, cmtm4, cmtr1, cndp2, cnga2b, cnih1, cnn2, cnot9, cnpy1, cntnap5b, coa3a, coa5, coa7, cog1, cog7, coil, col11a2, col15a1b, col2a1a, col9a1a, COLGALT1, commd2, commd3, commd4, commd8, commd9, copa, copb1, copb2, cope, copg2, cops3, cops4, cops5, cops7a, cops9, copz1, coq5, coq9, cotl1, cox14, cox15, cox16, cox17, cox20, cox4i1l, cox5b2, cox6a1, cox6b1, cox6c, cox7a2a, cox7c, cox8a, cox8b, cpap, cpeb1a, cpne7, cpsf1, cpsf3, cptp, cpvl, creld1b, creld2, crfb4, cript, crtac1a, cry4, cryzl1, cse1l, csnk1e, csnk2a1, csnk2a2a, cst14a.1, cst14a.2, ctns, ctps1a, ctr9, ctsa, ctsba, ctsd, ctsz, ctu2, cul1a, cul1b, cul2, cwc25, cwf19l2, cxcl18b, cyb561a3b, cyb561d2 (PMID 29361514)
- cyb5b, cyb5r1, cyb5r2, CYC, cyc1, cygb1, cyp1a, cyp1c1, cyp1c2, cyp20a1, cyp2aa7, cyp46a1.3, cyp4f3, zgc:165573, czib, dad1, dap3, dapk3, daxx, dbi, dcaf13, dclre1a, dctn1b, dctn3, dctn5, dcun1d5, ddah2, ddost, ddx1, ddx10, ddx18, ddx27, ddx39ab, ddx39b, ddx46, ddx49, ddx52, deaf1, degs1, dennd10, dennd3b, denr, derl1, derl2, desi1b, dffa, dhdh.1, dhfr, dhodh, dhps, dhrs1, dhrs11b.1, dhrs13l1, dhx32a, dhx34, dhx57, diaph3, dis3l, dlat, dlgap5, dnaaf10, dnaaf11, dnah2, dnaja1, dnaja2a, dnaja3b, dnajb11, dnajb12a, dnajb13, dnajb2, dnajb5, dnajb6a, dnajc1, dnajc10, dnajc11a, dnajc12, dnajc15, dnajc17, dnajc2, dnajc3a, dnajc3b, dnajc7, dnajc8, dnajc9, dnlz, dnm1l, dnmt3bb.3, dnttip2, dock3, dop1a, dpcd, dpep1, dpf1, dph1, dpm1, dpm2, dpp3, dpp7, dpp9, dpy30, drc4, drg2, drosha, dscc1, dsn1, dtd1, dtd2, dtymk, dus2, dusp12, dusp22b, dym, dync1i2a, dync1i2b, dync1li2, dynlt3, dysf, eaf2, ebag9, ebna1bp2, ece2a, ecsit, ect2, edem1, edrf1, eed, eef1e1, eef2l2, egln2, egln3, ehd1a, eif1axb, eif2a, eif2ak1, eif2b1, eif2b2, eif2b3, eif2b4, eif2b5, eif2d, eif2s2, eif3hb, eif3ja, eif3jb, eif4bb, eif4e1c, eif4e2rs1, eif4ea, eif4ebp1, eif4g3b (PMID 29361514)
- eif5, eif5a2, eif6, eipr1, eloa, eloal, elocb, elovl1b, elovl6, elp4, emc1, emc10, emc4, emc6, emc9, emd, eme1, emg1, emx2, endog, engase, eno1a, eno1b, enosf1, entpd6, eny2, epb41l3b, epb41l5, epdl2, epg5, epn2, eprs1, eps8l3b, epsti1, ercc1, ercc3, ergic1, ergic2, ergic3, erh, eri1, ero1a, ero1b, espnlb, ethe1, evi5a, exd2, exd3, exoc1, exosc2, exosc5, exosc9, ezh2, faap24, fads6, faf1, faf2, fah, fam114a1, fam13b, fam162a, fam177a1a, mims2, fam219aa, fam50a, fancg, fanci, farsa, farsb, fas, fastkd1, fastkd2, faub, fbln1, fbxl4, fbxo30a, fbxo44.1, fbxo8, fbxw7, fcf1, fdx2, fen1, fgf13a, fgfrl1a, fibpa, fip1l1a, fip1l1b, fkbp10a, fkbp2, fkbp4, fkbp8, flad1, flcn, flna, flvcr1, fndc3ba, fnip1, fnta, fosl1a, foxf2a, foxq1a, fpr1, frrs1b, fsd1l, fstl1a, fth1a, fthl27, fthl28, fthl30, fthl31, fuca1.1, fuca2, fundc2, g6pd, gaa, gabarapa, gabarapb, gabra6a, gabrb1, gadd45aa, gadd45bb, gadd45gip1, gak, GALC, galcb, gale, galns, galnt18a, galt, gapdhs, gars1, gba1, gba2, gclm, gcsha, gemin2, gemin7, gemin8, get3, get4, gfer, gfm1, gfm2, gfra1a, gga3a, ggps1, ggt1b, ghdc, gid8a, gins1 (PMID 29361514)
- gins4, gja11, gja9b, glb1l, glis3, glmna, glmp, glrx, glrx3, gls2b, gmppab, gnal, gng12a, gnpda2, gnptg, gnsb, golt1bb, got2b, gpa33b, gpaa1, gpank1, gpatch11, gpatch4, gpbar1, gpc4, gpd2, gpia, gpkow, gpn1, gpr108, gpr155a, gpr180, gpr61l, gps1, gpx4b, gra, gramd1c, grid2ipb, grik4, grinaa, grk7a, grk7b, grm1b, grm6a, grnb, grpel2, grsf1, gskip, gsr, gss, gsta.1, gsta.2, gstk1, gsto1, gsto2, gstp1.1, gstt1b, qtman, gtf2e2, gtf2h4, gtpbp1, gtpbp1l, gtpbp2b, hace1, hadhab, hars, haus3, haus4, haus7, hax1, hbs1l, hdac10, hdac6, hddc2, hddc3, heatr6, hebp2, hepacam2, herc4, hexb, hgs, hif1an, higd1a, hikeshi, hint3, hivep1, hk1, hkdc1, hltf, hmces, hmgb2b, hnrnpa3, hnrnph1l, homer1b, homeza, hook1, hpdb, hps4, hps5, hs1bp3, hsd11b1la, hsd17b12a, hsdl1, hsp70.1, hsp70.2, hsp70.3, hsp70l, hsp90aa1.1, hsp90aa1.2, hsp90b1, hspa4a, hspa4l, hspa5, hspa9, hspb11, hspbp1, hspe1, hsph1, htatip2, htatsf1, hunk, hyou1, hypk, iars1, iars2, iba57, ide, idh3a, idh3b, idh3g, ier3ip1, ift140, ift172, ift57, ift88, igbp1, igf2r, ikbke, ikbkg, il10rb, il11a, il17rd, ilf2, immp1l, imp4, impa1, incenp, ints12, ints13, ints14 (PMID 29361514)
- ints8, ipo4, ireb2, isg20, isoc1, ist1, itfg1, itgb7, itln3, itpa, itpr1b, ivns1abpa, ivns1abpb, iws1, jhy, josd2, kars1, kat7a, katnb1, kcmf1, kcnab2b, kdm8, keap1a, keap1b, kiaa1549la, kif20ba, kif25, kif3a, kif5ba, kif5c, kifap3b, kifbp, kitb, klb, klc4, klhl36, kntc1, kpna2, kpnb1, krr1, krt18a.1, krt222, krtcap2, kti12, kxd1, lamp1a, lamp1b, lamtor1, lamtor2, lamtor3, lamtor5, lap3, laptm4a, lars1b, lars2, lasp1, lcmt2, ldah, ldlrap1b, leng9, leo1, lepb, letm1, letmd1, lgals2b, lias, lig4, lin37, lin52, lman2, lman2la, lman2lb, lmbr1, lmf1, lmna, lmo7a, lnx1, lnx2a, lonp1, lpgat1, lrp8, lrpprc, lrrc20, fbxl9, lrrc40, lrrc47, lrrc58a, lrrc59, lsg1, lsm1, lsm3, lsm4, lsm5, lsm6, lsm7, ly75, lyar, lyn, lypla2, lyrm1, lzts2b, maff, magoh, maip1, mak16, malt1, man2b1, man2c1, manba, manf, maoa, map1b, map1lc3b, map1lc3cl, map1sa, map3k14a, map3k19, map3k20a, mapk15, mapk6, mapre1a, mapre1b, mark3b, mars1, mast3a, mat2al, matn3a, mcm10, mcm2, mcm4, mcm8, mcts1, mdm2, me1, med10, med15, med23, med24, med31, med6, megf8, mesd, metap2b, mettl1, mettl14, mettl17, mettl26, mettl3, mettl9, mfge8a (PMID 29361514)
- mfn2, mfsd11, mfsd12a, mgme1, mgst1.2, mgst2, mgst3b, mhc1zea, micall1a, micos10, mideasb, mif, mif4gdb, mindy3, mis12, mis18a, mis18bp1, mix23, mkrn2os.1, mks1, mlf1, mlip, mlx, mmgt1, mms22l, mns1, mogs, morc3a, mov10a, mov10b.1, mpdu1b, mpp1, mppe1, mpv17l2, mrnip, mrpl1, mrpl11, mrpl13, mrpl14, mrpl16, mrpl17, mrpl18, mrpl19, mrpl20, mrpl21, mrpl24, mrpl27, mrpl28, mrpl30, mrpl35, mrpl38, mrpl39, mrpl4, mrpl45, mrpl46, mrpl47, mrpl49, mrpl52, mrpl53, mrpl57, mrpl9, mrps10, mrps11, mrps16, mrps17, mrps18a, mrps18b, mrps18c, mrps2, mrps24, mrps26, mrps27, mrps28, mrps31, mrps35, mrps5, mrps7, ms4a17a.10, msh2, msh6, msrb1b, msrb3, mt2, mtap, mtbp, mtif3, mtmr7a, mtx1b, mvk, mvp, mybl1, mycbp, mydgf, myl12.1, myl9b, myo16, myo3b, myo6a, myo7ab, myo7bb, myom2a, naa15b, nadka, nadsyn1, naga, nagpa, nampt1, nansa, nap1l4a, nap1l4b, napaa, napab, narf, nars1, nat10, nav3, nbeaa, nbr1b, ncapd3, ncapg2, ncaph2, ncdn, ncoa4, ndc1, ndor1, ndrg3a, ndufa1, ndufa10, ndufa2, ndufa3, coxfa4b, ndufa5, ndufa9a, ndufab1a, ndufaf2, ndufaf4, ndufaf6, ndufaf7, ndufb11, ndufb3, ndufb4, ndufb6, ndufb7, ndufc2, ndufs2, ndufs4, ndufs6, ndufs7, ndufs8a, ndufv1 (PMID 29361514)
- ndufv3, necap2, nedd8, nek4, nek6, nek7, nemp1, nenf, neu1, nexmifb, nfat5a, nfe2l1b, nfkb2, nfkbiab, nfs1, ngdn, ngly1, nherf4b, nhlrc2, nif3l1, nipa2, nkiras1, nlrc3l, nlrp16, nmd3, nme7, nmt1a, noc3l, noc4l, nol10, nol11, nolc1, nom1, nop14, nova2, npffl, nphp1, nphp4, nphs1, nploc4, npm3, nqo1, nras, nrd1a, nrg2b, nsfb, nsfl1c, nsl1, nsmce2, nsun5, nts, nub1, nubp1, nubpl, nucb1, nucb2a, nudc, nudcd1, nudcd2, nudt13, nudt5, nuf2, nup133, nup160, nup188, nup205, nup210, nup214, nup37, nup42, nup50, nup85, nup88, nus1, nutf2, nutf2l, nxt2, nyap2b, nyx, oaz1a, oaz1b, ociad2, ocstamp, opa1, optn, orc1, orc4, osbpl11, osbpl1a, osbpl7, oser1, osgep, osgn1, ost4, ostm1, otog, otud3, otud5a, oxnad1, p2rx4a, p2rx5, p4ha2, pa2g4b, pacc1, pak1, pak1ip1, pam16, cenpm, panx1b, papss1, papss2a, parga, PARL, parp12a, parp2, parp3, parp4, parp6b, pask, pawr, pbdc1, pbxip1a, pcm1, pdap1b, pdcd10a, pdcd5, pdcd6, pdcd6ip, pde6b, pdia4, pdlim5b, pds5a, pdx1, pelo, pet100, pfdn1, pfdn2, pfdn4, pfdn5, pfdn6, pfkfb3, pfkmb, pfn2b, pfn2a, pgam5, pgd, pgr, pgs1, phactr4b, phb1 (PMID 29361514)
- phb2a, phkg2, phlda2, phlda3, pi4k2a, pigb, pigf, pigk, pigp, pigq, pigs, pigt, pigw, pik3c3, pik3r4, pikfyve, pimr129, pimr168, pimr214, pin4, pir, pitpnaa, pitrm1, pla2g12a, pla2g7, plaa, plcd4a, plch1, plch2a, plod1a, plppr5a, pmm2, pmpca, pmpcb, pmt, pnkp, pnp5b, poc1a, pofut2, poglut3, pola2, pold1, pold2, pole, pole2, poll, polm, polr1c, polr1d, polr1e, polr1g, polr1h, polr2b, polr2c, polr2d, polr2eb, polr2l, polr3d, polr3k, pomgnt2, pomp, pon1, ppfibp1b, ppid, ppih, ppil3, ppme1, ppp1cab, ppp1cc, ppp1r15b, ppp1r21, ppp1r3b, ppp2r1bb, ppp2r2ab, ppp5c, ppp6c, ppp6r3, ppt1, ppwd1, pqbp1, praf2, prc1b, prcp, prdm1b, prdm4, prdx3, prdx5, prdx6, prelid1a, prelid1b, prex2, prg4a, prickle1a, prim1, prim2, prkab1b, prkcbp1l, prkcq, prmt3, prmt7, prnprs3, prom1a, prpf18, prpf6, prps1b, prpsap2, prrg4, prss16, prss35, prss56, prxl2b, psap, psat1, psd3l, psen2, psenen, psma1, psma2b, psma3, psma4, psma5, psma6a, psma6b, psma8, psmb1, psmb2, psmb3, psmb4, psmb5, psmb6, psmb7, psmc1a, psmc1b, psmc2, psmc3, psmc3ip, psmc4, psmc5, psmc6, psmd1, psmd10, psmd11a, psmd11b, psmd12, psmd13, psmd14, psmd2, psmd3, psmd4a, psmd4b (PMID 29361514)
- psmd5, psmd6, psmd7, psmd8, psmd9, psme1, psme2, psme4a, psmf1, psmg1, psmg2, psph, ptcd3, ptges3a, ptges3b, ptgr1.1, pth2ra, ptk2bb, ptp4a1, ptp4a2b, ptp4a3a, ptpdc1b, ptpn18, ptpn20, ptpn23b, ptrh1, ptrh2, pus10, pvalb2, pwp1, pwp2h, pxk, pym1, pyroxd1, qars1, qdpra, qsox2, qtrt1, rab11a, rab11al, rab18b, rab1ab, rab1ba, rab24, rab41, rab43, rab4a, rab5aa, rab5ab, rab5if, rab9a, rabggta, rabggtb, rabif, rac1b, rad23ab, rad23b, rad51d, rad54l, rad54l2, rae1, raf1b, ranbp3a, ranbp9, rangap1b, rars1, rasgrf2a, rassf1, rb1cc1, rbbp4, rbbp7, rbm24a, rbm34, rbm8a, rbmx2, rbx1, rcc1l, rcn1, rcn3, rdh12l, rdh14a, reep3b, reep5, relb, rer1, retreg1, rex1bd, rfc4, rfc5, rffl, rfk, rft1, rhbdd1, rhbdf1a, rhbdl3, rhebl1, rhocb, ric8a, ric8b, rilpl2, rims1a, rint1, riok1, riok3, riox1, ripk4, rln3a, rmc1, rmi1, rnaseh2b, rnaseka, rnaset2, rnd2, rnf10, rnf14, rnf181, rnf4, rnmt, rnpep, rnps1, rpa1, rpa2, rpain, rpap2, rpap3, rpf1, rpf2, rpl37, rpn2, rpp40, rps27l, rps6ka3a, rps6kb1a, rpusd4, rraga, rragca, rragd, rrm1, rrn3, rrp12, rrp15, rsph1, rsrc1, rsrp1, rsu1, rtca, rtcb, rtn4a, rtn4b, rtraf (PMID 29361514)
- rusc1, ruvbl1, ruvbl2, rwdd4, rwdd1, rxfp3.2b, s100z, s1pr1, sacm1la, sacs, sae1, samhd1a, samm50, sar1b, saraf, sart1, sbno1, scaf11, scamp3, scamp4, scd, scfd1, scn1ba, scpep1, scyl1, sdcbp2, sdf2, sdf2l1, sdhaf2, sdhb, sdhc, sdk2a, sec13, sec24b, sec31b, seh1l, selenbp1, selenok, selenon, selenoo1, selenoo2, selenot2, sem1, septin4b, septin9a, serhl, serinc2l, serinc4, serpinb14, setd4, setd7, sf3a2, sf3a3, sf3b4, sft2d1, sgpp2, sgsm2, sgsm3, sgta, sh2d4bb, sh3d19, sh3gl1a, sh3glb2a, sh3yl1, shc1, shisa4, shrprbck1r, siae, sil1, sim1b, sipa1l2b, ska1, ska3, skic2, skic8, skila, slc10a7, slc11a2, slc12a7a, slc12a9, slc16a3b, slc16a5b, slc16a6b, slc16a9a, slc19a1, slc67a1, slc22a6l, slc22a7b.2, slc25a15a, slc25a36b, slc25a38a, slc25a40, slc25a6, slc26a11, slc29a3, slc29a4a, slc2a11l, slc2a8, slc2a9l1, slc30a4, slc30a5, slc31a2, slc33a1, slc35a1, slc35b1, slc35b4, slc35d1b, slc35e3, slc35f6, slc36a1, slc38a2, slc38a5a, slc38a7, slc39a1, slc39a3, slc39a6, slc39a8, slc40a1, slc47a3, slc48a1b, slc4a2a, slc4a4b, slc4a7, slc52a3-1, slc67a2, slc6a19a.2, slc7a11, slc7a9, slco1f2, slco5a1a, slirp, slx4ip, smad3b, smarca5, smarcad1a, smarcal1, smarcb1a, smco4, smim29, smpd1, smtnb, smu1b, smyd5, snapc3, snapin, snrnp200, snrnp25, snrnp27, snrpd1, snrpd2 (PMID 29361514)
- snrpe, snrpg, snu13b, snx10a, snx11, snx14, snx15, snx1a, snx2, snx29, snx9b, sod2, sod3a, sorl1, sp7, spag1a, spartb, spc24, spc25, spcs3, spef2, spg11, spg21, spg7, spice1, spred1, spsb4a, sptlc1, sptlc2a, sptssa, sqor, sqstm1, sra1, srd5a3, srfb, srp54, srp72, ssbp1, ssbp3a, ssrp1a, sst6.2, st14b, st3gal3a, stab2, stam, stambpa, stat6, stim1a, stip1, stk38l, stmp1, stn1, stoml1, stoml2, ston2, strap, stx12, stx18, stxbp2, sub1b, sugt1, sult1st5, sult6b1, sumf1, surf1, surf4l, surf6, suz12a, sv2ba, swi5, sympk, syne2b, syngr2a, synrg, sypl2b, syt5a, syt6a, tacc3, taf2, taldo1, tamm41, tango2, tango6, tank, tap1, tarbp2, tars1, tax1bp3, tbc1d10aa, tbc1d17, tbc1d19, tbc1d23, tbc1d25, tbca, tbcb, tbcc, tbcd, tbce, tbck, tbk1, tbl2, tbr1a, tcap, tcerg1a, tcirg1b, tcn2, tcnbb, tcp1, tcp11l1, tctn1, tdp2b, tdrd7a, tent4b, tent5ba, tep1, terf1, tex2, tex264a, tfg, tfpia, th2, them6, thg1l, thoc1, thoc6, thop1, ticam1, timeless, timm22, timm44, timm8b, tinagl1, tiparp, tjp2a, tk2, tktb, tle3a, tlr18, tm2d3, tm4sf4, tm7sf3, tma16, tma7, tmbim4, tmc2a, tmco6, tmed10, tmed1a, tmed4, tmem106a (PMID 29361514)
- tmem107l, tmem115, tmem117, tmem120aa, tmem126a, tmem134, tmem144a, tmem147, tmem167a, tmem168a, tmem175, tmem183a, vma12, tmem205, tmem208, tmem214, tmem263, cdc50ab, tmem33, tmem41b, tmem68, tmem82, tmod4, tmpob, tnfaip2a, tnfaip3, tnfrsf21, tnfrsf9a, tnfrsfa, tnfsf13b, tnip1, tnip2, tnksa, tnnt2c, tnxba, toe1, tollip, tomm20a, tomm22, tomm34, tomm40l, tomm5, tomm6, top1mt, topbp1, toporsa, toporsb, tp53, tpd52l1, tpk1, tpm3, tpmt.1, tpmt.2, tpp1, tpp2, tpra, tpra1, trabd, tradd, traf2b, traf3, tram2, trap1, trappc1, trappc10, trappc11, trappc3, trappc4, trappc6b, trip11, trip13, trip4, trit1, trmt10a, trmt11, tyw2, trmt13, trmt61a, trmu, trpa1a, trpc4apb, trpm4a, trpt1, trub1, tsen34, tsen54, tspan36, ttbk1b, ttc21b, ttc27, ttc5, ttc9b, ttf2, ttk, ttll1, tuba1a, tuba1b, tuba8l4, tubb2b, tubb4bb, tubb6, tubgcp2, tubgcp3, tufm, tusc2a, tusc3, tut1, txna, txndc9, txnipb, txnl1, txnl4a, txnrd3, tyms, uba1, uba3, uba5, ubap2b, ubb, ube2d1a, ube2d1b, ube2d2, ube2d2l, ube2j2, ube2kb, ube2l3b, ube2t, ube2v1, ube3a, ube3c, ube3d, ube4b, ubfd1, ubl7a, ubl7b, ubqln4, ubr4, ubr7, ubxn4, uchl3, uchl5, ucp2, uevld, ufc1, ufd1l, ufsp2, ugdh, uggt2, unc45a, unc93a (PMID 29361514)
- uncx, uqcc1, uqcr10, uqcrq, urad, uraha, urb2, uri1, urod, usb1, use1, ush1c, usp10, usp12b, usp14, usp16, usp20, usp28, usp38, usp39, usp4, usp5, utp15, utp4, utp6, vac14, vars1, vbp1, vcp, vegfd, vil1, vma21, vmp1, vps11, vps13a, vps16, vps18, vps26a, vps33a, vps33b, vps35, vps37a, vps37c, vps39, vps41, vps4b, vps52, vps9d1, vrk2, vrk3, vta1, vwf, wars1, wars2, washc2c, washc5, wbp2, wbp2nl, wdr36, wdr46, wdr83os, wdr90, wdr91, wee1, wwp2, xkr8.3, xpnpep1, xpnpep3, xpo1a, xpo1b, xpot, xrcc1, xrcc5, xrn1, yars1, ybey, yif1a, yif1b, yipf2, yipf3, ykt6, yme1l1a, ywhaba, ywhabb, ywhae1, ywhae2, ywhag2, zbtb40, zc2hc1a, zc3h15, zc3h3, zcchc9, zdhhc12a, zdhhc13, zdhhc8a, zfand1, zfand2a, zftraf1, zfx, chlsn, zmpste24, zmynd19, zmynd8, znf1015, znf106b, znf511, znf593, znf740b, zpr1, zte38, zwilch, zyx (PMID 29361514)
- cat, drd2b, drd4a, gpx1a, sod1, TH1 (PMID 37164085)
- abcc1, abcc2, gclc, gstp1.2, prdx1 (PMID 27306194)
- gadd45ab, gadd45ba, socs3a, stat1a (PMID 37501093)
- il1b, il6, ptgs2a, TNF (PMID 36107303)
- comtb, ddc, th (PMID 36592900)
- havcr1, pax2a (PMID 32818823)
- neurog1, sox2 (PMID 30671985)
- tg, ttr (PMID 26057477)

Sodium arsenite results in decreased expression of mRNA:
- a1cf, a2m2e, abat, abca1b, abca5, abcb11b, abcc6b.1, abcf2b, abcg2a, abcg8, abhd10a, abhd3, abi1a, abi3bpb, abtb1, abtb2b, acad8, acads, acap3a, acat1, acbd5a, acbd7, acer1, acer2, ache, ackr4b, acod1, acot11a, acot11b, acot16, acot17, acox3, acsf2, acsm3, acss1, acss2, actn2b, acvr1ba, acvr2aa, ada, adamts13, adamts15a, adamts18, adamts2a, adamts5, adamtsl3, adamtsl4, adarb1a, adcy2b, adcy7, adgra2, adgre5b.2, adgrf6, adgrf8, adgrg6, adgrl1a, adh5, adh8b, adhfe1, adma, adra1aa, adra1d, adra2b, adrb1, adrb2b, adrb3a, adss2, aebp1a, afap1, afap1l2, afg1lb, afp4, agbl1, agmat, agpat2, agr1, agrn, agt, agxt2, agxta, agxtb, ahcy, ahsgb, ahsga, aida, ak3, ak4, akr1a1a, akt1, akt1s1, alcamb, aldh1l1, aldh2.1, aldh3a1, aldh5a1, aldh6a1, aldh9a1a.1, aldob, allc, alpk2, alpl, ambp, amigo3, amotl2a, ampd2b, ampd3b, amt, angpt2a, angptl1b, angptl3, angptl6, ank2b, ank3a, ank3b, ankrd10b, ankrd24, ankrd44, ankrd46b, ankrd6b, ankrd9, ano5b, anos1a, anp32a, antxr1c, anxa1b, aox6, apba1a, apln, aplnra, aplnrb, apoa1b, apoa2, apoa4b.1, apoa4b.2, apobb.1, apoc1, apoc2, apoeb, apof, apom, appb, aqp10a, aqp11, aqp3a, aqp8a.1, aqp9b, ar, arap1a, arap3, arfgap3 (PMID 29361514)
- arg2, arglu1a, arhgap21b, arhgap23a, arhgap27l, arhgap31, arhgap32a, arhgap35b, arhgdig, arhgef19, arhgef25a, arhgef28a, arhgef3, arhgef38, arhgef9b, arid3a, arl13b, arl4d, arrb2b, arrdc2, arvcfa, as3mt, asap2b, asb1, asb11, asb13a.1, asb5b, asf1ba, asic1a, asic1b, aspg, asphd2, atf7b, atg4da, atp11c, atp8b1, atp1b1a, atp1b2b, atp1b3a, atp2a3, atp2b1a, atp2b4, atp8a2, atrnl1a, atrnl1b, atxn7, atxn7l1, avpr1aa, avpr2ab, b3gnt2b, b3gnt5a, b3gnt5b, b4galt1l, b4galt6, bace1, bahcc1b, baiap2a, baiap2l1a, bcar3, bcat1, bckdhbl, bcl11aa, bcl11ab, bcl6b, bcl9l, bco1, bco2a, bcorl1, bend3, bfb, bgnb, bhmt, bicdl2l, bmp1a, bmp2a, bmp3, bmp4, bmp7a, bpifcl, braf, brd1a, brd2b, btbd6a, btc, btg2, btr12, c1ql4l, c1qtnf12, c1r, c3a.1, c3a.3, c3a.6, c3b.1, c3b.2, c5, c7b, c8a, c8b, c9, ca16b, ca2, ca6, cabin1, cables1, cables2b, cabp2b, cabp5a, cacna1c, cacna1g, cacna1ha, cacnb1, cadm1a, cadm4, cadps2, camk1gb, camk2d1, camk2d2, camk2n2a, camsap2a, camsap3, capn1b, capn2l, capn5a, capn9, caprin1b, card11, card9, carhsp1, caskin1, casp6b.1, caspb, caspbl, cast, casz1, cat, cav2, cavin2a, cavin2b, cbfa2t2, cbfb, cbln10, cbln11, cbln13, cbln14, cbln17, cbln8, cbln9, cbsa, cbsb, cbx1a, cbx2 (PMID 29361514)
- cbx3b, cbx7b, ccdc106a, ccdc125, ccdc187, ccdc82, ccl19a.1, ccl19b, ccl20a.3, ccl25b, ccl39.2, ccm2l, ccn1l2, ccr12a, ccser1, cd180, cd248a, cd28, cd28l, cd74b, cd81a, cd81b, cd82b, cdc42bpab, cdc42ep1a, cdh11, cdh19, cdh4, cdh5, cdh6, cdk4, cdkn1ca, cdkn1d, cdo1, cebpd, cel.1, cemip, cert1a, ces2a, ces3, cetp, cfb, cfd, cfh, cfhl1, cfhl3, cfhl4, cfhl5, cfl1l, cfp, cgnb, cgnl1, cgref1, chac1, chd3, chdh, chka, chl1a, chp2, chpt1, chrd, chst7, ciarta, cideb, cirbpb, cisha, cldn23.1, cldn3c, cldna, cldne, clec14a, clpxb, cmklr2, cmtm6, cnn3b, cnp, cnstb, cntrl, cobll1b, cog5, col11a1a, col14a1a, col16a1, col1a1a, col1a1b, col1a2, col21a1, col24a1, col4a1, col4a5, col4a6, col5a3b, col6a1, col6a2, col9a2, colec11, COLGALT1, colq, comtd1a, copz2, coq8aa, corin, coro2ba, cox7a1, cp, cpa4, cpamd8, cpb1, cpb2, cpeb4a, cped1, CPLX2, cpn1, cpne2, cpt1b, cpz, crabp2b, cramp1, crata, creb1b, creb3l1, creg2, crfb2, crhr1, crip2, crip3, crlf1a, crp2, crp3, crtc2, cryba1a, crybb1l3, crybg1a, csad, csdc2b, csgalnact1a, csrnp1a, csrnp1b, csrp2, ctbp2a, ctdspla, ctdsplb, cthl, ctnna2, ctss2.2, cux2b, cxcl12a, cxcl12b, cxcl14, cxcl8b.3 (PMID 29361514)
- cxl34b.11, cxxc5b, cyb561d1, cybb, cyld2, cyp1d1, cyp24a1, cyp27a1.1, cyp27a1.2, cyp27a1.4, cyp2aa1, cyp2aa12, cyp2aa2, cyp2aa3, cyp2aa4, cyp2aa8, cyp2aa9, cyp2ad2, cyp2ad3, cyp2ad6, cyp2k19, cyp2k21, cyp2k8, cyp2p8, cyp2u1, cyp2x10.2, cyp2x12, cyp2x8, cyp2y3, cyp3a65, cyp4t8, cyp4v2a, cyp4v2b, cyp7a1, cyp7b1, daam1a, daam2, dacha, dachd, dact2, dapk1, dclk1b, dclk2a, dcun1d4, dcxr, ddah1, ddc, ddx11, decr1, dedd2, defbl1, dennd3a, dennd5b, deptor, dgat1a, dgat2, dgkg, dgki, dhcr7, dhh, dhrs13a.3, dhrs3b, dhrs9, dhtkd1, diabloa, dicp1.16, dip2cb, dixdc1b, dlc, dll4, dmgdh, dnajc22, dnase1l1, dnase1l4.1, dnase1l4.2, dnmt3ab, dnmt3bb.1, dnph1, dock8, dock9b, dpagt1, dpep2, dpf3, dpy19l1l, dpydb, dpys, dpysl3, dram1, dusp1, dusp2, dynll2b, dyrk1b, ebf3a, ebi3, ecel1, ecm1b, ecm2, ecpas, edil3a, ednraa, eef1a1a, eef2k, efhd1, efhd2, efna1a, efna1b, efnb2a, efnb2b, efr3a, egfl6, egfl7, egln1a, egr1, egr2a, egr2b, egr3, ehbp1l1b, ehd3, ehd4, ehhadh, eif4ebp3, eif4ebp3l, eif4g3a, ek1, elavl4, elf3, elnb, elovl4b, elovl7b, elovl8a, emilin1a, emilin1b, emilin2a, emp2, klhl25, enpp1, enpp5, entpd1, ep300b, epdl1, epha4b, ephb4a, ephb4b, ephx5, epob, eppk1, eps8a, eps8l2, erg, ern1 (PMID 29361514)
- errfi1a, esama, esm1, esrp2, esyt1a, esyt2b, esyt3, etnk1, etnppl, ets2, etsrp, etv4, eva1ba, evi5b, evpla, evplb, exoc3l1, exoc3l2b, ext1a, extl3, eya3, ezh1, f10, f11r.2, f13a1b, f2, f5, f7, f7i, f8, f9a, fabp2, fahd2a, eeig2b, fam117bb, fam131c, fam13a, fam167b, fam171a1, fam174b, fam20cb, fam20cl, fam217ba, fam222aa, fam43a, fam49al, farp1, fat3a, fat4, fblim1, fbln2, fbln5, fbp1b, fbxo32, fcho1, fdxr, fetub, fga, fgb, fgd5a, fgd5b, fgf8a, fgfr3, fgfr4, fgg, fggy, fhdc4, fhip1aa, fhl2b, fkbp10b, fli1, fli1rs, flot1a, flot2a, flrt2, flrt3, flt1, fmo5, fn1b, fn3krp, fnbp1a, fosab, foxa1, foxk1, foxn3, foxo1b, foxo3a, foxp1b, foxp2, frrs1a, fryb, fscn1a, ftcd, ftr01, ftr51, ftr54, ftr59, ftr83, furinb, fut8a, fut9b.1, fxyd6l, fynb, fzd2, fzd4, fzd5, fzd8a, fzd9a, fzd9b, fzr1b, g6pc1a.1, g6pc1a.2, gab1, gabrr1, gad1a, gad1b, gadd45ab, galnt6, gamt, gapdh, garnl3, gas7a, gata3, gatm, gbe1b, gbgt1l4, gc, gcat, gcgra, gcgrb, gchfr, gckr, GCNT4, gdf2, gdpd1, gdpd3a, gdpd5b, gfi1b, gfpt2, ggcx, ggt5b, ghra, ghrb, gigyf1a, git2a, gja1b, gja5a, gk5, glceb, gldc (PMID 29361514)
- glis2b, gls2a, glt1d1, gltpa, glud1b, glula, gna14, gnai2b, gnal2, gng7, golph3l, got2a, gpc5c, gpd1b, gpd1c, gpib, gpm6aa, gpr137c, gpr146, gpr22a, gpr35.1, gpsm2l, gpt, gpx1b, gpx4a, gramd4b, grb10a, grb14, greb1l, grhl1, grhl2a, grhl3, grhprb, grip1, grk5l, grm6b, gsdmeb, gstr, gstt1a, gtf2h4, gxylt2, gyg1a, gypc, gys2, h1-0, h1-10, h3f3c, haao, habp2, hadhaa, hal, hamp, hao2, has2, hbl4, hdac11, hdac7a, hdac8, hdlbpb, hdr, he1.1, he1.2, heca, hecw2b, heg1, her12, herc1, hes6, hgd, hgfa, hhat, hhip, hhipl1, hibadha, hic2, hif1al, hip1, hipk2, hist2h2l, histh1l1, hlx1, hnf4a, hnf4g, hnrnpca, hp, hp1bp3, hrasb, hs3st2, hs3st3b1b, hsd11b2, hsd17b4, hsd20b2, hsd3b7, hspa12b, hspb7, hspg2, htr1b, htra1a, hvcn1, hykk.2, id1, id2a, ier2a, ier2b, ier5l, iffo2a, ifit16, igdcc3, igdcc4, igf2a, igf2b, igf2bp2b, igfals, igfbp1a, igfbp2b, igfbp3, igfbp7, igsf10, igsf5b, ikzf2, il15, il15l, il16, il23r, impdh1a, inka1a, inka1b, inpp4aa, inpp4ab, inpp5d, insig1, insra, ints6l, invs, ip6k2a, ipcef1, ipmka, ipmkb, iqsec1a, iqsec3a, irf2bpl, irf7, irg1l, irs1, irx4a, ism1, isoc2, itga1, itga2b, itga3b (PMID 29361514)
- itga5, itga6b, itga9, itgae.1, itgb2, itgb5, itih2, itih3a.1, itih3b.1, itih5, itpka, itpkb, itpkca, itpr1a, itpr2, itpr3, jag2b, jam2a, jam3b, jcada, jdp2b, junba, jupb, kalrnb, kank1a, kank4, kansl1l, kat2b, kaznb, kbtbd11, kcnc4, kcnh6a, kcnj2b, kcnj3b, kcnk6, kcnma1a, kcnn1a, kctd17, kctd7, kdm2bb, kdm6ba, kdm6bb, kdr, kdrl, khk, kif13a, kif16ba, kif16bb, kif26ab, kif26ba, KIF3C, kirrel2, kitlga, kl, klf11a, klf15, klf2a, klf3, klf6b, klf7b, klf8, klhl24a, klhl31, klhl32, klhl35, klhl4, klhl8, kmo, kmt2a, krt1-19d, krt1-19e, krt15, krt17, krt18a.2, krt18b, krt4, krt5, krt91, krt92, krt96, lacc1, lama2, lamb1b, lamb2, lcat, lcn15, lcor, lcp1, ldb1a, ldb2a, ldb3a, ldhbb, ldlra, ldlrad3, lect2.1, leg1.1, leg1.2, lfng, lgals3b, lgr4, lhfpl2b, lifrb, limch1b, limk1a, lmbr1l, lmf2a, lmo4a, lmo4b, lmod2b, loxl1, loxl3b, lpar4, lpar6a, lpar6b, lpcat4, lpin2, lpla, lrch1, lrp1ab, lrp1ba, lrp2a, lrp5, lrrc17, lrrc38a, lrrc7, lrrk1, lrwd1, ltk, lurap1, lxn, ly6m7, lyz, macrod1, macroh2a1, macroh2a2, mad2l1bp, madd, maf1a, mafb, mafba, magi1a, magixa, mamdc2a, man2a2, map2k6, map3k3, map3k4, map4l, mapk11, marcksl1b (PMID 29361514)
